Pathway figure: Working hypothesis of Tm-DSP1 for mediating immune responses via Toll-Spatzle (‘Spz’) signalling pathway
Paper: Spätzle processing enzyme is required to activate dorsal switch protein 1 induced Toll immune signalling pathway in Tenebrio molitor. Md. Mahi Imam Mollah, et al. PLoS One. 2023;18(9):e0291976. PMC10513244, F7
Text mining of the figure suggests these Homo sapiens genes: NECTIN1, NR1I2, ATP6AP2, MSMB, MST1, TMPRSS13, LMLN, PPOX, TLR4, PLA2G1B, PLA2G2A, PLA2G6, PLA2G3, PLA2G5, PLA2G7, PLA2G10, PLA2G12A, PLA2G12B, PLA2G2C, PLA2G2D, PLA2G2E, PLA2G2F, PLA2G4A, PLA2G4C, PLA2G4D, APRT, MFAP1, DEFA1, ZEB1, TENM3, TEN1, TENM1, TEN1-CDK3

Caption: A working hypothesis of Tm-DSP1 for mediating immune responses via Toll-Spatzle (‘Spz’) signalling pathway.Upon challenge with gram positive bacteria including a non-entomopathogenic bacterium, E. mundtii, Tm-DSP1 is secreted to the plasma to activate serine protease (SP) cascade for activating phenoloxidase (‘PO’) and Spz. Activated PO can catalyze melanin formation to suppress the growth of pathogenic bacteria. Besides, activated Spz can bind to Tm-Toll receptor to activate PLA2 and the expression of antimicrobial peptide [Cecropine2 (‘Cec2’), Defencine1 (‘Def1’), Defencine2 (‘Def2’), Tenecine1 (‘Ten1’) and Tenecine3 (‘Ten3’)) genes. Activated PLA2 can catalyze eicosanoid biosynthesis to mediate cellular immune responses to defend bacterial infection along with AMPs.
